Curated chemical-gene interactions, Comparative Toxicogenomics Database
Organism: Danio rerio

Interactions in context:
- the compound inhibits the reaction [Bilirubin results in increased activity of ACHE protein] (PMID 38342443)

Effects on cell and tissue processes:
- the compound inhibits the reaction [Bilirubin results in decreased larval locomotory behavior], in Embryo, Nonmammalian (PMID 38342443)

Compound: Minocycline (MeSH D008911)
